Steap4: innate immunity interactions
Curated in InnateDB. Organism: Mus musculus.

- Steap4 interacts with Cebpa (transcriptional regulation; Cebpa dna, Steap4 dna). chromatin immunoprecipitation assay, liver, PMID 20304921
- Steap4 interacts with Stat3 (physical association; Steap4 dna). chromatin immunoprecipitation assay, liver, PMID 20304921